MNXR101830: Beta-N-acetylhexosaminidase, lysosomal

Reaction: Chondroitin sulfate C (GalNAc6S-GlcA), degradation product 1 (MNXM10943) + H2O (WATER) = N-acetyl-D-galactosamine (MNXM1105933) + Chondroitin sulfate C (GalNAc6S-GlcA), degradation product 2 (MNXM8403)
Not balanced or not checked.
Compounds:
- Chondroitin sulfate C (GalNAc6S-GlcA), degradation product 1 (MNXM10943; biggM:cs_c_deg1)
- H2O (WATER; mnx:WATER), H2O, charge 0, SMILES [H]O[H]
- N-acetyl-D-galactosamine (MNXM1105933; chebi:28037), C8H15NO6, charge 0, SMILES CC(=O)N[C@H]1C(O)O[C@H](CO)[C@H](O)[C@@H]1O
- Chondroitin sulfate C (GalNAc6S-GlcA), degradation product 2 (MNXM8403; biggM:cs_c_deg2)

The same reaction in each source database:
- BiGG NACHEX4ly (Beta-N-acetylhexosaminidase, lysosomal): N-Acetyl-D-galactosamine + Chondroitin sulfate C (GalNAc6S-GlcA), degradation product 2 = Chondroitin sulfate C (GalNAc6S-GlcA), degradation product 1 + H2O H2O
